Receptor: GJA1
Organism: Homo sapiens
Protein name: Gap junction alpha-1 protein

Ligands in cell-cell communication lists:
GJA1 (Gap junction alpha-1 protein): listed by CellChatDB v2, CellPhoneDB v5, NeuronChatDB; GAP signalling; cell-cell contact; Adhesion by GAP junction; gap-gap; Gap junction protein; PMID 32532966, 15094344
GJA3 (Gap junction alpha-3 protein): listed by CellChatDB v2, CellPhoneDB v5; GAP signalling; cell-cell contact; Adhesion by GAP junction; gap-gap; PMID 32532966, 15094344
GJC1 (Gap junction gamma-1 protein): listed by CellChatDB v2, CellPhoneDB v5; GAP signalling; cell-cell contact; Adhesion by GAP junction; gap-gap; PMID 32532966, 15094344
Calcium: listed by MEBOCOST; metabolite channel
Octanol: listed by MetaLinksDB; metabolite inhibition